MNXR170552: beta-carotene 4-ketolase

Reaction: 2 AH2 + all-trans-beta-carotene + 2 O2 = echinenone + 2 A + 3 H2O
Not balanced or not checked.
Compounds:
- AH2 (MNXM1105763; chebi:17499), H4*, charge 0, SMILES [H][*]([H])([H])[H]
- all-trans-beta-carotene (MNXM1108250; chebi:17579), C40H56, charge 0, SMILES CC1=C(/C=C/C(C)=C/C=C/C(C)=C/C=C/C=C(C)/C=C/C=C(C)/C=C/C2=C(C)CCCC2(C)C)C(C)(C)CCC1
- O2 (MNXM735438; chebi:15379), O2, charge 0, SMILES O=O
- echinenone (MNXM3591; chebi:4746), C40H54O, charge 0, SMILES CC1=C(/C=C/C(C)=C/C=C/C(C)=C/C=C/C=C(C)/C=C/C=C(C)/C=C/C2=C(C)C(=O)CCC2(C)C)C(C)(C)CCC1
- A (MNXM35; chebi:13193), H4*, charge 0, SMILES [H][*]([H])([H])[H]
- H2O (WATER; mnx:WATER), H2O, charge 0, SMILES [H]O[H]
EC numbers: 1.14.99.63 (beta-carotene 4-ketolase)

The same reaction in each source database:
- Rhea 55660: all-trans-beta-carotene + 2 AH2 + 2 O2 = echinenone + 2 A + 3 H2O
